A compound

Properties
* Formula: C12H22O11
* Exact mass: 342.1162
* Mol weight: 342.30

Reactions
* UDP-D-xylose + this compound <=> UMP + 3-O-(6-O-alpha-D-Xylosylphospho-alpha-D-mannopyranosyl)-alpha-D-mannopyranose (R09642, EC 2.7.8.32)

This compound is 3-O-alpha-D-Mannopyranosyl-alpha-D-mannopyranose.
KEGG compound C19773

Cross-references
* PubChem: 135626240
* PDB-CCD: M3M[PDBj]
